ZNF622 (Homo sapiens): relations recorded in PhosphoSitePlus

ZNF622 has its phosphorylation controlled by MAP3K5 [PMID 21771788].